OptFlux repository model iRsp1095: Lipid biosynthesis proteins
Organism: an organism that the file does not name
1 reaction.

- ATP + Hexadecanoicacid + CoA → Diphosphate + Palmitoyl-CoA + AMP in the cytosol. long chain acyl-CoA synthetase, no gene assigned.